Polr3b (MGI:MGI:1917678)
GO-CAM causal activity model. Organism: Mus musculus.

Other statements:
- Polr3b (part of RNA polymerase III complex) [GO_REF:0000008]